L-ascorbate biosynthesis via GDP-alpha-D-mannose pathway: steps and enzymes across species

Class: Cofactor biosynthesis. Curated in 3 organisms.

Sub-pathway: L-ascorbate from GDP-alpha-D-mannose
Step 1 of 5:
- GDP-mannose 3,5-epimerase 1 (EC 5.1.3.18), 2 proteins: GDP-alpha-D-mannose = GDP-beta-L-gulose; GDP-beta-L-gulose = GDP-beta-L-galactose
- GDP-mannose 3,5-epimerase (EC 5.1.3.18), 1 protein: GDP-alpha-D-mannose = GDP-beta-L-gulose; GDP-beta-L-gulose = GDP-beta-L-galactose
- GDP-mannose 3,5-epimerase 2 (EC 5.1.3.18), 1 protein: GDP-alpha-D-mannose = GDP-beta-L-gulose; GDP-beta-L-gulose = GDP-beta-L-galactose
Step 2 of 5:
- GDP-L-galactose phosphorylase 1 (EC 2.7.7.69), 1 protein: GDP-beta-L-galactose + phosphate = beta-L-galactose 1-phosphate + GDP + H(+)
- GDP-L-galactose phosphorylase 2 (EC 2.7.7.69), 1 protein: GDP-beta-L-galactose + phosphate = beta-L-galactose 1-phosphate + GDP + H(+)
